FXN: innate immunity interactions
Curated in InnateDB. Organism: Homo sapiens.

TP53 transcriptioanlly upregulates the FXN promoter (physical association; FXN DNA). chromatin immunoprecipitation assay, epithelial cell, embryonic kidney cell line, PMID 25158131